References for The Trypanosoma P166 Protein (P166) Family (TC 9.B.439)

Schimanski, B., S. Aeschlimann, P. Stettler, S. Käser, M. Gomez-Fabra Gala, J. Bender, B. Warscheid, F.N. Vögtle, and A. Schneider. (2022). p166 links membrane and intramitochondrial modules of the trypanosomal tripartite attachment complex. PLoS Pathog 18: e1010207.
Zhao, Z., M.E. Lindsay, A. Roy Chowdhury, D.R. Robinson, and P.T. Englund. (2008). p166, a link between the trypanosome mitochondrial DNA and flagellum, mediates genome segregation. EMBO. J. 27: 143-154.